Organism: Acinetobacter baylyi (strain ATCC 33305 / BD413 / ADP1)

Sub-pathway: betaine aldehyde from choline (cytochrome c reductase route)
Step 1 of 1: Oxygen-dependent choline dehydrogenase, gene betA (ACIAD1008), UniProt Q6FDF9, EC 1.1.99.1, 1.2.1.8
  choline + A = betaine aldehyde + AH2 [RHEA:17433]
  betaine aldehyde + NAD(+) + H2O = glycine betaine + NADH + 2 H(+) [RHEA:15305]
  Cofactors: FAD
  Function: Involved in the biosynthesis of the osmoprotectant glycine betaine. Catalyzes the oxidation of choline to betaine aldehyde and betaine aldehyde to glycine betaine at the same rate.
  Evidence for the pathway: by sequence model

Sub-pathway: betaine from betaine aldehyde
Step 1 of 1: Betaine aldehyde dehydrogenase, gene betB (ACIAD1009), UniProt Q6FDF8, EC 1.2.1.8
  betaine aldehyde + NAD(+) + H2O => glycine betaine + NADH + 2 H(+) [RHEA:15305]
  Cofactors: K(+)
  Evidence for the pathway: by sequence model

Pathway: betaine biosynthesis via choline pathway (amine and polyamine biosynthesis) in Acinetobacter baylyi (strain ATCC 33305 / BD413 / ADP1).
